Organism: Saccharomyces cerevisiae S288C
Assembly: Homotetramer

Components:
- VAM7 (Vacuolar morphogenesis protein 7, UniProt P32912), 1 copy
- VTI1 (t-SNARE VTI1, UniProt Q04338), 1 copy
- VAM3 (Syntaxin VAM3, UniProt Q12241), 1 copy
- NYV1 (Vacuolar v-SNARE NYV1, UniProt Q12255), 1 copy

Evidence: physical interaction evidence used in manual assertion (ECO:0000353); intact:EBI-15637277
References: PMID 17502611, PMID 16912714, PMID 24119662, PMID 20521906

Complex: Vacuolar SNARE complex VAM3-VTI1-VAM7-NYV1
Complex Portal accession: CPX-5401
Also called: Soluble N-ethylmaleimide-sensitive factor (NSF) attachment receptor complex

SNARE complex required for homotypic vacuole fusion and is important for vacuole formation. SNARE assembly also appears to promote Ca2+ release from the vacuole lumen. Mediates membrane fusion through the spontaneous assembly of four complementary SNARE (soluble N-ethylmaleimide-sensitive factor attachment protein receptors) motifs. SNAREs bind to each other in-trans, that is, with SNAREs anchored in each apposed tethered membrane. The assembly process leads to a tight connection between the linked membranes and initiates membrane fusion.

Properties: When interacting sets of SNAREs are combined, the SNARE motifs spontaneously associate to form elongated coiled coils of four intertwined, parallel alpha-helices (a SNAREpin), with each helix being provided by a different SNARE motif. The centre of the bundle contains 16 stacked layers of interacting side chains. These layers are largely hydrophobic, except for a central 0 layer that contains three highly conserved glutamine (Q) residues and one highly conserved arginine (R) residue. SNARE motifs are classified into Qa-, Qb-, Qc- and R-SNAREs and the hetero-oligomeric SNARE complexes that drive membrane fusion require that each parallel four-helix bundles is invariant and contains one each of the Qa-, Qb-, Qc- and R-SNAREs.

Gene Ontology: vacuolar membrane (GO:0005774); vacuolar calcium ion homeostasis (GO:0007036); intracellular protein transport (GO:0006886); SNARE complex (GO:0031201); vacuole fusion, non-autophagic (GO:0042144)